Synthetic lethality of Chk1 inhibition combined with p53 and/or p21 loss during a DNA damage response in normal and tumor cells
Synthetic lethality of Chk1 inhibition combined with p53 and/or p21 loss during a DNA damage response in normal and tumor cells. Sofia Origanti, et al. Oncogene. 2013 Jan 31;32(5):577-588. PMC3381958, Figure 7

(A) Small intestinal epithelial cells responded to irinotecan by activating a p53-dependent response pathway leading to the transcriptional activation of genes encoding cell cycle arrest (p21 and 14-3-3σ) and apoptotic (PUMA) proteins. Activation of cyclin-dependent protein kinases (Cdks) was prevented by at least two mechanisms including p21 binding and tyrosine phosphorylation (pY). Two pools of p21 were present in these cells (those that existed prior to irinotecan-treatment (basal or p53-independent, teal colored) and those that accumulated after irinotecan-treatment (p53-induced, salmon colored). Although equivalent levels of DNA damage were observed in p53 proficient and null cells, only p53 proficient cells underwent apoptosis, due to the accumulation of cell death proteins such as PUMA. In p21 null cells, DNA damage failed to efficiently inactivate Cdks due to loss of p21 (both p53-dependent and –independent pools) and cells did not efficiently arrest their cell division cycles under these conditions. Higher levels of DNA damage and therefore apoptosis (p53-dependent) were observed under these conditions. Cells lacking both p21 and p53 sustain high levels of DNA damage (due to loss of basal and induced pools of p21) but underwent less apoptosis (due to loss of p53-dependent apoptosis).(B) Treating small intestinal epithelial cells with irinotecan followed by a Chk1 inhibitor, resulted in the tyrosine dephosphorylation of Cdks due to the accumulation of the Cdc25A phosphatase (). However, both basal and induced p21 pools were able to maintain low Cdk activity under these conditions. Thus, Chk1 inhibition did not synergize with irinotecan to induce more DNA damage in normal intestinal epithelial cells. However, in p53 null cells treated with the combination therapy, loss of tyrosine phosphorylation coupled with loss of p21 synergized to induce apoptosis. Finally, levels of apoptosis were even higher in cells lacking p21 because these cells lack Cdk tyrosine phosphorylation as well as basal and induced pools of p21.
